Pathway: L-valine biosynthesis
Organism: Brucella canis (strain ATCC 23365 / NCTC 10854 / RM-666)

Class: Amino-acid biosynthesis

Sub-pathway: L-valine from pyruvate
Step 2 of 4: Ketol-acid reductoisomerase (NADP(+)), gene ilvC (BCAN_A1411), UniProt A9M637, EC 1.1.1.86
  (2R)-2,3-dihydroxy-3-methylbutanoate + NADP(+) = (2S)-2-acetolactate + NADPH + H(+) [RHEA:22068]
  (2R,3R)-2,3-dihydroxy-3-methylpentanoate + NADP(+) = (S)-2-ethyl-2-hydroxy-3-oxobutanoate + NADPH + H(+) [RHEA:13493]
  Cofactors: Mg(2+)
  Evidence for the pathway: by sequence model
Step 3 of 4: Dihydroxy-acid dehydratase, gene ilvD (BCAN_A0102), UniProt A9M6V2, EC 4.2.1.9
  (2R)-2,3-dihydroxy-3-methylbutanoate => 3-methyl-2-oxobutanoate + H2O [RHEA:24809]
  (2R,3R)-2,3-dihydroxy-3-methylpentanoate => (S)-3-methyl-2-oxopentanoate + H2O [RHEA:27694]
  Cofactors: [2Fe-2S] cluster, Mg(2+)
  Function: Functions in the biosynthesis of branched-chain amino acids. Catalyzes the dehydration of (2R,3R)-2,3-dihydroxy-3-methylpentanoate (2,3-dihydroxy-3-methylvalerate) into 2-oxo-3-methylpentanoate (2-oxo-3-methylvalerate) and of (2R)-2,3-dihydroxy-3-methylbutanoate (2,3-dihydroxyisovalerate) into 2-oxo-3-methylbutanoate (2-oxoisovalerate), the penultimate precursor to L-isoleucine and L-valine, respectively.
  Evidence for the pathway: by sequence model
